Oxidative phosphorylation in Staphylococcus aureus (strain USA300)

Class: Energy metabolism

Member: Probable quinol oxidase subunit 1, gene qoxB (SAUSA300_0962), UniProt Q2FI18, EC 1.10.3.-
  2 a quinol + O2 = 2 a quinone + 2 H2O [RHEA:55376]
  Cofactors: Cu cation, ferriheme a
  Location: Cell membrane; Multi-pass membrane protein
  Function: Catalyzes quinol oxidation with the concomitant reduction of oxygen to water.
